deacetylvindorosine (cpd34376) in ModelSEED biochemistry

formula C22H29N2O4, charge 1, mass 385.482; SMILES CC[C@]12C=CC[NH+]3CC[C@@]4(c5ccccc5N(C)C4[C@@](O)(C(=O)OC)[C@@H]1O)[C@@H]32; InChIKey HVBGZKVTJLINJW-AZNOBPCBSA-O

MetaCyc CPD-19899

Formed in:
- O2 + 2-Oxoglutarate + desacetoxyvindorosine => CO2 + Succinate + deacetylvindorosine (rxn41690)
Consumed in:
- Acetyl-CoA + deacetylvindorosine <=> CoA + vindorosine (rxn48393)